EC 3.4.21.37: leukocyte elastase (BRENDA) (part 3 of 12)
Reaction: Hydrolysis of proteins, including elastin. Preferential cleavage Val-/- > Ala-/-
Substrates and products in Homo sapiens: o-aminobenzoic acid-Glu-Ala-Ile-Pro-Met-Ser-Ile-Pro-Gln-N-(2,4-dinitrophenyl)ethylenediamine + H2O -> ? [Korkmaz 2002]; o-aminobenzoic acid-Glu-Ala-Ile-Pro-Met-Ser-Ile-Pro-Pro-Glu-Val-Lys-Phe-Asn-Lys-Gln-N-(2,4-dinitrophenyl)ethylenediamine + H2O -> ? [Korkmaz 2002]; o-aminobenzoic acid-Gly-Ile-Ala-Thr-Phe-Cys-Met-Leu-Met-Pro-Glu-Gln-N-(2,4-dinitrophenyl)ethylenediamine + H2O -> ? [Korkmaz 2002]; o-aminobenzoic acid-Ile-Val-Ser-Ala-Arg-Met-Ala-Pro-Glu-Glu-Ile-Ile-Met-Asp-Arg-Gln-N-(2,4-dinitrophenyl)ethylenediamine + H2O -> ? [Korkmaz 2002]; o-aminobenzoic acid-Met-Met-Arg-Cys-Ala-Gln-N-(2,4-dinitrophenyl)ethylenediamine + H2O -> ? [Korkmaz 2002]; o-aminobenzoic acid-Thr-Phe-Cys-Met-Leu-Glu-Gln-N-(2,4-dinitrophenyl)ethylenediamine + H2O -> ? [Korkmaz 2002]; o-aminobenzoic acid-Val-Ala-Asp-Cys-Ala-Gln-N-(2,4-dinitrophenyl)ethylenediamine + H2O -> ? [Korkmaz 2002]; o-aminobenzoic acid-Val-Ala-Glu-Cys-Cys-Gln-N-(2,4-dinitrophenyl)ethylenediamine + H2O -> ? [Korkmaz 2002]; o-aminobenzoic acid-Val-Ser-Ala-Arg-Gln-N-(2,4-dinitrophenyl)ethylenediamine + H2O -> ? [Korkmaz 2002]; antithrombin + H2O -> ? (catalyzes the inactivation of antithrombin by a specific and limited proteinolytic cleavage) [Jordan 1989]; heparin-antithrombin complex + H2O -> ? [Jordan 1989]; Bovine serum albumin + H2O -> ? [Baici 1990a]; Elastin + H2O -> ? (bovine neck ligament elastin) [Baici 1990a]; human IgG3 + H2O -> ? [Baici 1990a]; acetyl-Ala-Ala-Ala-p-nitroanilide + H2O -> ? [Kafienah 1998]; native type I collagen + H2O -> 3/4 length fragments similar in size to those produced by interstitial collagenase (human, bovine and rat type I collagen, the enzyme can cleave native type I collagen in the helix) [Kafienah 1998]; Elastin + H2O -> ? (the enzyme cleaves elastin selectively near the cross-linking desmosine residues) [Edwards 1994]; succinyl-Tyr-Leu-Val-4-nitroanilide + H2O -> ? [Edwards 1994]; benzyloxycarbonyl-Ala-3-hydroxy-5-phenylpyrrole + H2O -> ? [Jackson 1995]; benzyloxycarbonyl-Ala-4-nitrophenol + H2O -> benzyloxycarbonyl-Ala + 4-nitrophenol [Jackson 1995]; tosyl-Ala-3-hydroxy-5-phenylpyrrole + H2O -> ? [Jackson 1995]; tosyl-Ala-4-nitrophenol + H2O -> tosyl-Ala + 4-nitrophenol [Jackson 1995]; H2 heavy chain of inter-alpha-trypsin inhibitor + H2O -> ? (product: early cleavage products consists of heavy chain H1 linked to the light chain, known as bikunin) [Balduyck 1993]; protein C + H2O -> small peptides (the enzyme splits protein C in vitro, and also in vivo degradation of protein C may take place) [Eckle 1991]
Substrates and products in Homo sapiens: methoxysuccinyl-Ala-Ala-Pro-Ala-4-nitroanilide -> ? [Stein 1987]; methoxysuccinyl-Ala-Ala-Pro-Ala-thiobenzyl ester -> ? [Stein 1987]; methoxysuccinyl-Ala-Ala-Pro-alpha-aminobutyryl-4-nitroanilide + H2O -> ? [Stein 1987]; methoxysuccinyl-Ala-Ala-Pro-Val-thiobenzyl ester -> ? [Stein 1987]; methoxysuccinyl-Ala-Pro-Ala-4-nitroanilide -> ? [Stein 1987]; methoxysuccinyl-Ala-Pro-Ala-thiobenzyl ester -> ? [Stein 1987]; methoxysuccinyl-Ala-Pro-Val-4-nitroanilide -> ? [Stein 1987]; methoxysuccinyl-Ala-Pro-Val-thiobenzyl ester -> ? [Stein 1987]; methoxysuccinyl-Pro-Val-4-nitroanilide -> ? [Stein 1987]; methoxysuccinyl-Pro-Val-thiobenzyl ester -> ? [Stein 1987]; methoxysuccinyl-Val-4-nitroanilide -> methoxysuccinyl-Val + 4-nitroaniline [Stein 1987]; methoxysuccinyl-Val-thiobenzyl ester -> ? [Stein 1987]; Nalpha-methoxysuccinyl-Nepsilon-2-picolinoyl-L-lysinyl-L-Ala-L-Pro-L-Val 4-nitroanilide + H2O -> ? [Ying 1993]; 2-aminobenzoyl-APEEIMDQQ-N-(2,4-dinitrophenyl)ethylenediamine + H2O -> 2-aminobenzoyl-APEEI + MDQQ-N-(2,4-dinitrophenyl)ethylenediamine (kcat/Km is 136times greater for neutrophil elastase than for proteinase 3) [Korkmaz 2004]; 2-aminobenzoyl-APEEIMDRQ-N-(2,4-dinitrophenyl)ethylenediamine + H2O -> 2-aminobenzoyl-APEEI + MDRQ-N-(2,4-dinitrophenyl)ethylenediamine (kcat/Km is 47times greater for neutrophil elastase than for proteinase 3) [Korkmaz 2004]; 2-aminobenzoyl-APEEIMDRYQ-N-(2,4-dinitrophenyl)ethylenediamine + H2O -> 2-aminobenzoyl-APEEI + MDRYQ-N-(2,4-dinitrophenyl)ethylenediamine (kcat/Km is 30times greater for neutrophil elastase than for proteinase 3) [Korkmaz 2004]; 2-aminobenzoyl-APEEIMDYQ-N-(2,4-dinitrophenyl)ethylenediamine + H2O -> 2-aminobenzoyl-APEEI + MDYQ-N-(2,4-dinitrophenyl)ethylenediamine (kcat/Km is 114times greater for neutrophil elastase than for proteinase 3) [Korkmaz 2004]; 2-aminobenzoyl-APEEIMPRQ-N-(2,4-dinitrophenyl)ethylenediamine + H2O -> 2-aminobenzoyl-APEEI + MPRQ-N-(2,4-dinitrophenyl)ethylenediamine (kcat/Km is over 11times greater for neutrophil elastase than for proteinase 3) [Korkmaz 2004]; 2-aminobenzoyl-APEEIMRRQ-N-(2,4-dinitrophenyl)ethylenediamine + H2O -> 2-aminobenzoyl-APEEI + MRRQ-N-(2,4-dinitrophenyl)ethylenediamine (kcat/Km is over 500times greater for neutrophil elastase than for proteinase 3) [Korkmaz 2004]; Abz-APEEIMDDQ-ethylene diamine 2,4 dinitrophenyl + H2O -> 2-aminobenzoyl-APEEI + MDDQ-N-(2,4-dinitrophenyl)ethylenediamine (kcat/Km is 45times greater for neutrophil elastase than for proteinase 3) [Korkmaz 2004]
Substrates and products in Homo sapiens: methoxysuccinyl-Ala-Ala-Pro-Val-4-nitroanilide + H2O -> methoxysuccinyl-Ala-Ala-Pro-Val + 4-nitroaniline [Nakao 1987, Sommerhoff 1991, Jones 2002, Potempa 1988, Doring 1995, Uejima 1993, Rees 1997, Feng 2013, Hochscherf 2018]; succinyl-Ala-Ala-NH-4-nitroanilide + H2O -> succinyl-Ala-Ala-NH2 + 4-nitroaniline [Redini 1988]; N-methoxysuccinyl-Ala-Ala-Pro-Val-4-nitroanilide + H2O -> N-methoxysuccinyl-Ala-Ala-Pro-Val + 4-nitroaniline [Sissi 2006, Maffia 2007, Roghanian 2006, Sonawane 2006, Dell'Aica 2006, Woods 2005, Mehner 2008, Roghanian 2008, Guyot 2008, Huang 2008, Ujiie 2008, Matsuoka 2008, Hashimoto 2008, Shreder 2009, Xu 2010, Inoue 2009, Gruber 2010, Hsieh 2010, Duvoix 2010, Ho 2009, Weldon 2009, Mulchande 2010, Kim 2009, Jackson 2010, Sienczyk 2011]; N-methoxysuccinyl-Ala-Ala-Pro-Val-4-nitroanilide + H2O -> N-methoxysuccinyl-Ala-Ala-Pro-Val + 4-nitroaniline [Papayannopoulos 2010, Estacio 2011, Dokai 2011]; mucin + H2O -> ? (hog gastric mucin) [Poncz 1988]; CD2 + H2O -> ? (CD2 on peripheral blood T lymphocytes) [Doring 1995]; CD4 + H2O -> ? (CD4 on peripheral blood T lymphocytes) [Doring 1995]; CD8 + H2O -> ? (CD8 on peripheral blood T lymphocytes) [Doring 1995]; Protein + H2O -> ? (enzyme capable of degrading proteins of the lung extracellular matrix in vitro) [Rees 1997]; annexin 1 + H2O -> ? (cleavage of N-terminal peptides, recombinant substrate) [Rescher 2006]; (VGVAPG)2V + H2O -> VGVAPGVGV + APGV + VGVAPG + VGVAPGV (human elastin exon 24-derived peptide substrate, hydrolysis by the enzyme occurs when its active site is fully occupied by the substrate, cleavage at Val-Ala and at Gly-Val bonds, the latter to a lesser extent) [Lombard 2006]; (VGVAPG)3V + H2O -> VGVAPGVGV + APGVGVAPGV + VGVAPGVGVAPGVGV + APGV + VGVAPG + VGVAPGVGVAPGV + GVAPGV (human elastin exon 24-derived peptide substrate, hydrolysis by the enzyme occurs when its active site is fully occupied by the substrate, cleavage at Val-Ala and at Gly-Val bonds, the latter to a lesser extent) [Lombard 2006]; APG(VGVAPG)2 + H2O -> APGVGV + APGVAPGV + APGVGVAPGVGV + APGVGVAPG + APGV + VGVAPGV (human elastin exon 24-derived peptide substrate, hydrolysis by the enzyme occurs when its active site is fully occupied by the substrate, cleavage at Val-Ala and at Gly-Val bonds, the latter to a lesser extent) [Lombard 2006]; Elastin + H2O -> ? (human substrate, generation of soluble peptides by limited proteolysis) [Lombard 2006]; product determination by mass spectrometry, overview, no activity with elastin exon 24-derived peptide VGVAPGV [Lombard 2006]
Substrates and products in Homo sapiens: N-succinyl-Ala-Ala-Ala-4-nitroanilide + H2O -> N-succinyl-Ala-Ala-Ala + 4-nitroaniline [Lombard 2006, Sullivan 2008]; VAPGVGVAPGV + H2O -> VAPGVGV + APGV + VAPGV + GVAPGV (human elastin exon 24-derived peptide substrate, hydrolysis by the enzyme occurs when its active site is fully occupied by the substrate, cleavage at Val-Ala and at Gly-Val bonds, the latter to a lesser extent) [Lombard 2006]; structure-function relationships, overview [Thusberg 2006]; syndecan-1 + H2O -> ? (the heparan sulfate moiety of shed syndecan-1 binds and restricts neutrophil elastase from inhibition by alpha-1-antitrypsin) [Chan 2009]; matrix metalloproteinase-7 + H2O -> ? (human leukocyte elastase may be a natural inactivator of matrix metalloproteinase-7 which can counteract matrix metalloproteinase-7-induced apoptosis resistance) [Alla 2008]; MAAPV-p-nitroanilide + H2O -> MAAPV + p-nitroaniline [Lepretre 2009a]; does not cleave N-succinyl-Ala-Ala-Pro-Phe-4-nitroanilide [Averhoff 2008]; N-methoxysuccinyl-Ala-Ala-Pro-Val-4-nitroanilide + H2O -> N-methoxysuccinyl-Ala-Ala-Pro-Val + 4-nitroaniline (specific neutrophil elastase substrate) [Averhoff 2008]; Cut homeobox 1 + H2O -> ? [Goulet 2008]; the neutrophil elastase is a serine protease [Aimetti 2009]; 4-(2-hydroxyethyl)-1-piperazine ethanesulfonic acid + H2O -> ? [Hajjar 2010]; GW475151 + H2O -> ? [Hajjar 2010]; substrates with a hydrophobic side chain at P1 are efficiently cleaved and P1-valine is preferred over an alanine or a phenylalanine [Hajjar 2010]; N-(4-(4-morpholinylcarbonyl)benzoyl)-Val-Pro-Ile + H2O -> ? [Hajjar 2010]; OMTKY3a + H2O -> ? [Hajjar 2010]; secretory leukocyte protease inhibitor + H2O -> ? [Hajjar 2010]; SP-D protein + H2O -> SP-D protein peptide fragments (product: cleavage product identification by N-terminal sequencing, overview) [Duvoix 2010]; secretory leucoprotease inhibitor + H2O -> ? (i.e. SLPI, recombinant human, a neutrophil serine protease inhibitor, neutrophil elastase cleaves the protein at two sites in the NH2-terminal region and abrogate its ability to bind lipopolysaccharides and NF-kappaB consensus binding sites but not its ability to inhibit activity of the serine protease cathepsin G) [Weldon 2009]; G-CSF receptor + H2O -> ? (neutrophil elastase proteolytically cleaves the G-CSF receptor, G-CSFR, a transmembrane protein, in its extracellular region on neutrophils and blocks G-CSFR-mediated granulopoiesis in vitro, and growth of neutrophils and monocytes, CFU-GM) [Piper 2010]
Substrates and products in Homo sapiens: corticosteroid-binding globulin + H2O -> ? (a serpin family of serine protease inhibitor secreted by the liver) [Braun 2010]; matrix metalloprotease 9 + H2O -> matrix metalloprotease 9 peptide fragments (i.e. MMP-9, neutrophil elastase cleaves and activates at two specific cleavage sites, between Val38 and Ala39, and between Ala 39 and Glu40) [Jackson 2010]; nano-LC tandem mass spectrometry neutrophil elastase cleavage site identification, overview [Jackson 2010]; tissue inhibitor of metalloprotease-1 + H2O -> tissue inhibitor of metalloprotease-1 peptide fragments (i.e. TIMP-1, neutrophil elastase degrades TIMP-1 and cleaves between Val69-Cys70) [Jackson 2010]; N-methoxysuccinyl-L-Ala-L-Ala-L-Pro-L-Val-4-nitroanilide + H2O -> N-methoxysuccinyl-L-Ala-L-Ala-L-Pro-L-Val + 4-nitroaniline [Dou 2010]; N-methoxysuccinyl-L-Ala-L-Ala-L-Pro-L-Val-7-amido-4-methylcoumarin + H2O -> N-methoxysuccinyl-L-Ala-L-Ala-L-Pro-L-Val + 7-amino-4-methylcoumarin [Crocetti 2011]; methoxysuccinyl-Ala-Ala-Pro-Val-7-amido-4-methylcoumarin + H2O -> methoxysuccinyl-Ala-Ala-Pro-Val + 7-amino-4-methylcoumarin [Ramachandran 2011, Novovic 2013]; high concentrations of neutrophil elastase inhibit nuclear decondensation. This autoinhibition can be caused by neutrophil elastase autodegradation [Papayannopoulos 2010]; 1-ethyl-3,3-dimethyl-2-[(E)-2-[6-(2,2,3,3,3-pentafluoropropanamido)-2,3-dihydro-1H-xanthen-4-yl]ethenyl]-3H-indol-1-ium + H2O => 2-[(E)-2-(6-amino-2,3-dihydro-1H-xanthen-4-yl)ethenyl]-1-ethyl-3,3-dimethyl-3H-indol-1-ium + 2,2,3,3,3-pentafluoropropanal [Liu 2019]; GRGGAGGRG + H2O -> GRGGA + GGRG [Fu 2018]; GRGGFGGRG + H2O -> GRGGF + GGRG [Fu 2018]; GRGGLGGRG + H2O -> GRGGL + GGRG [Fu 2018]; GRGGRGGRG + H2O -> GRGGR + GGRG [Fu 2018]; GRGGVGGRG + H2O -> GRGGV + GGRG [Fu 2018]; no activity with succiny-Ala-Ala-Pro-Phe-4-nitroanilide, succiny-Leu-Leu-Val-Tyr-4-nitroanilide, succiny-Ala-Ala-Pro-Leu-4-nitroanilide, succiny-Val-Leu-Gly-Arg-4-nitroanilide, Z-Gly-Pro-Arg-4-nitroanilide, acetyl-Tyr-Val-Ala-Asp-4-nitroanilide, acetyl-Val-Glu-Ile-Asp-4-nitroanilide, and acetyl-Ile-Glu-Pro-Asp-4-nitroanilide [Fu 2018]; succinyl-Ala-Ala-Pro-Ala-4-nitroanilide + H2O -> ? [Fu 2018]; succinyl-Ala-Ala-Pro-Ile-4-nitroanilide + H2O -> ? [Fu 2018]; succinyl-Ala-Ala-Pro-Val-4-nitroanilide + H2O -> ? [Fu 2018]; VLLFSEVL + H2O -> VLLF + SEVL [Fu 2018]; VLLISEVL + H2O -> VLLI + SEVL [Fu 2018]; VLLVSEVL + H2O -> VLLV + SEVL [Fu 2018]
Metals and ions in Homo sapiens: Ca2+ [Rescher 2006]; Na+ [Rescher 2006, Sonawane 2006]; Ca2+ (inhibition of SP-D protein cleavage at physiological concentrations) [Duvoix 2010]
Activators (+) in Homo sapiens: colistin (significant stimulation of purified elastase and elastase activity in sputum samples, able to reverse inhibition by heparin) [Jones 2002]; erythromycin (significant stimulation of purified elastase) [Jones 2002]; N-Formyl-Met-Leu-Phe (a chemotactic peptide, stimulates the enzyme and its release from primary granules of PMN) [Rescher 2006]; the enzyme is more active in the mucus environment, overview [Sonawane 2006]; CD63 cooperates in granule delivery of the precursor of neutrophil elastase, depletion of CD63 leads to reduced processing of the precursor of neutrophil elastase into mature neutrophil elastase and reduced constitutive secretion [Kaellquist 2008]; C5a [Roghanian 2008]; fMLP peptide (a tripeptide derived from bacterial wall) [Roghanian 2008]; interleukin-8 [Roghanian 2008]; lipopolysaccharide [Roghanian 2008]; tumour necrosis factor alpha [Roghanian 2008]; platelet activating factor and N-formyl-L-methionyl-L-leucyl-L-phenylalanine induce release of neutrophil elastase from neutrophils [Ekenaes 2008]; formylated bacterial tripeptide and platelet aggregation factor induce release of neutrophil elastase from neutrophils [Arakawa 2008]; enhancement of neutrophil elastase corepressor activity through nuclear localization [Salipante 2009]
Inhibitors (-) in Homo sapiens: Eglin c (at a therapeutic concentration of 0.0005 mM eglin c will inhibit leukocyte elastase in one second and will bind this enzyme in a pseudo-irreversible manner) [Braun 1987]; acetyl-Ala-Ala-Pro-Ala-CH2Cl [Powers 1977, Starkey 1976]; acetyl-Ala-Ala-Pro-Ile-CH2Cl [Powers 1977]; acetyl-Ala-Ala-Pro-Val-CH2Cl [Powers 1977]; methoxysuccinyl-Ala-Ala-Pro-Val-CH2Cl [Powers 1977, Barrett 1981, Navia 1989]; succinyl-Ala-Ala-Pro-Val-CH2Cl [Powers 1977]; acetyl-Ala-Ala-Ala-Ala-CH2Cl [Starkey 1976]; Cys [Starkey 1976]; diisopropyl phosphorofluoridate [Starkey 1976]; gold thiomalate (inhibition is abolished by 1.0 M KCl) [Starkey 1976]; NaCl (1.0 M, 50% inhibition) [Starkey 1976]; ovomucoid (chicken ovomucoid; turkey ovomucoid) [Starkey 1976]; phenylmethylsulfonyl fluoride [Starkey 1976, Barrett 1981]; tosyl-Lys-CH2Cl (weak) [Starkey 1976]; Trypsin inhibitor (lima-bean trypsin inhibitor; soya-bean trypsin inhibitor) [Starkey 1976]; ZnSO4 [Starkey 1976]; alpha1-antitrypsin [Ohlsson 1974, Novovic 2013]; alpha2-Macroglobulin [Ohlsson 1974, Barrett 1981]; 2,3-dihydro-6-[3-(2-hydroxymethyl)-phenyl-2-propenyl]5-benzofuranol (the synthetic inhibitor may provide a new and useful therapeutic for the treatment of diseases characterized by polymorphonuclear elastase involvement) [Pacholok 1995]; 4-((1-(((1-(R)-(5-benzofuranyl)butyl)amino)carbonyl)-3,3-diethyl-4-oxo-2-(S)-azetidinyl)oxy)benzene acetic acid (the synthetic inhibitor may provide a new and useful therapeutic for the treatment of diseases characterized by polymorphonuclear elastase involvement) [Pacholok 1995]; Alpha1-proteinase inhibitor [Pacholok 1995, Barrett 1981]; elasnin [Barrett 1981, Kelly 2008]; Elastatinal [Barrett 1981]; Kunitz inhibitor [Barrett 1981]; long-chain fatty acids [Barrett 1981]; ovomucoid (turkey ovomucoid) [Barrett 1981]; polysaccharide sulfates [Barrett 1981]; (2-(3,5-bis-trifluoromethyl-phenyl)-6-oxo-1-[(3,3,3-trifluoro-1-isopropyl-2-oxo-propylcarbamoyl)-methyl]-1,6-dihydro-pyrimidin-5-yl)-carbamic acid benzyl ester [Weale 1995]; (2-(4-amino-phenyl)-6-oxo-1-[(3,3,3-trifluoro-1-isopropyl-2-oxo-propylcarbamoyl)-methyl]-1,6-dihydro-pyrimidin-5-yl)-carbamic acid benzyl ester [Weale 1995]; (2-(4-chloro-phenyl)-6-oxo-1-[(3,3,3-trifluoro-1-isopropyl-2-oxo-propylcarbamoyl)-methyl]-1,6-dihydro-pyrimidin-5-yl)-carbamic acid benzyl ester [Weale 1995]; (2-(4-formylamino-phenyl)-6-oxo-1-[(3,3,3-trifluoro-1-isopropyl-2-oxo-propylcarbamoyl)-methyl]-1,6-dihydro-pyrimidin-5-yl)-carbamic acid benzyl ester [Weale 1995]

References:
[Braun 1987] Braun, N.J.; Bodmer, J.L.; Virca, G.D.; Metz-Virca, G.; Maschler, R.; Bieth, J.G.; Schnebli, H.P. Kinetic studies on the interaction of eglin c with human leukocyte elastase and cathepsin G (1987), Biol. Chem. Hoppe-Seyler, 368, 299-308.
[Powers 1977] Powers, J.C.; Gupton, B.F.; Harley, A.D.; Nishino, N.; Whitley, R.J. Specificity of porcine pancreatic elastase, human leukocyte elastase and cathepsin G. Inhibition with peptide chloromethyl ketones (1977), Biochim. Biophys. Acta, 485, 156-166.
[Starkey 1976] Starkey, P.M.; Barrett, A.J. Human lysosomal elastase. Catalytic and immunological properties (1976), Biochem. J., 155, 265-271.
[Ohlsson 1974] Ohlsson, K.; Olsson, I. The neutral proteases of human granulocytes. Isolation and partial characterization of granulocyte elastases (1974), Eur. J. Biochem., 42, 519-527.
[Pacholok 1995] Pacholok, S.G.; Davies, P.; Dorn, C.; Finke, P.; Hanlon, W.A.; Mumford, R.A.; Humes, J.L. Formation of polymorphonuclear leukocyte elastase:alpha1 proteinase inhibitor complex and Aalpha(1-21) fibrinopeptide in human blood stimulated with the calcium ionophore A23187. A model to characterize inhibitors of polymorphonuclear leukocyte elastase (1995), Biochem. Pharmacol., 49, 1513-1520.
[Barrett 1981] Barrett, A.J. Leukocyte elastase (1981), Methods Enzymol., 80, 581-588.
[Weale 1995] Weale, C.A.; Bernstein, P.R.; Bryant, C.; Ceccarelli, C.; Damewood, J.R.; Earlay, R.; Feeney, S.W.; Gomes, B.; Kosmider, B.J.; Steelman, G.B.; Thomas, R.M.; Vacek, E.P.; Williams, J.C.; Wolanin, D.J.; Woolson, S. Nonpeptidic inhibitors of human leukocyte elastase. 5. Design, synthesis, and X-ray crystallography of a series of orally active 5-aminopyrimidin-6-one-containing trifluoromethyl ketones (1995), J. Med. Chem., 38, 98-108.
[Korkmaz 2002] Korkmaz, B.; Attucci, S.; Hazouard, E.; Ferrandiere, M.; Jourdan, M.L.; Brillard-Bourdet, M.; Juliano, L.; Gauthier, F. Discriminating between the activities of human neutrophil elastase and proteinase 3 using serpin-derived fluorogenic substrates (2002), J. Biol. Chem., 277, 39074-39081.
[Jordan 1989] Jordan, R.E.; Nelson, R.M.; Kilpatrick, J.; Newgren, J.O.; Esmon, P.C.; Fournel, M.A. Inactivation of human antithrombin by neutrophil elastase. Kinetics of the heparin-dependent reaction (1989), J. Biol. Chem., 264, 10493-10500.
[Baici 1990a] Baici, A. Interaction of human leukocyte elastase with soluble and insoluble protein substrates. A practical kinetic approach (1990), Biochim. Biophys. Acta, 1040, 355-364.
[Kafienah 1998] Kafienah, W.; Buttle, D.J.; Burnett, D.; Hollander, A.P. Cleavage of native type I collagen by human neutrophil elastase (1998), Biochem. J., 330, 897-902.
[Edwards 1994] Edwards, P.D.; Bernstein, P.R. Synthetic inhibitors of elastase (1994), Med. Res. Rev., 14, 127-194.
[Jackson 1995] Jackson, D.S.; Brown, A.D.; Schaeper, R.J.; Powers, J.C. A kinetic study of the hydrolysis of the N-tosylalanine ester of 3-hydroxy-5-phenylpyrrole and related compounds by human leukocyte elastase (1995), Arch. Biochem. Biophys., 323, 108-114.
[Balduyck 1993] Balduyck, M.; Piva, F.; Mizon, C.; Maes, P.; Malki, N.; Gressier, B.; Michalski, C.; Mizon, J. Human leucocyte elastase (HLE) preferentially cleaves the heavy chain H2 of inter-alpha-trypsin inhibitor (ITI) (1993), Biol. Chem. Hoppe-Seyler, 374, 895-901.
[Eckle 1991] Eckle, I.; Seitz, R.; Egbring, R.; Kolb, G.; Havemann, K. Protein C degradation in vitro by neutrophil elastase (1991), Biol. Chem. Hoppe-Seyler, 372, 1007-1013.
[Navia 1989] Navia, M.A.; McKeever, B.M.; Springer, J.P.; Lin, T.Y.; Williams, H.R.; Fluder, E.M.; Dorn, C.P.; Hoogsteen, K. Structure of human neutrophil elastase in complex with a peptide chloromethyl ketone inhibitor at 1.84-A resolution (1989), Proc. Natl. Acad. Sci. USA, 86, 7-11.
[Stein 1987] Stein, R.L.; Strimpler, A.M.; Hori, H.; Powers, J.C. Catalysis by human leukocyte elastase: mechanistic insights into specificity requirements (1987), Biochemistry, 26, 1301-1305.
[Ying 1993] Ying, Q.L.; Simon, S.R. Kinetics of the inhibition of human leukocyte elastase by elafin, a 6-kilodalton elastase-specific inhibitor from human skin (1993), Biochemistry, 32, 1866-1874.
[Korkmaz 2004] Korkmaz, B.; Attucci, S.; Moreau, T.; Godat, E.; Juliano, L.; Gauthier, F. Design and use of highly specific substrates of neutrophil elastase and proteinase 3 (2004), Am. J. Respir. Cell Mol. Biol., 30, 801-807.
[Nakao 1987] Nakao, A.; Partis, R.A.; Jung, G.P.; Mueller, R.A. SC-39026, a specific human neutrophil elastase inhibitor (1987), Biochem. Biophys. Res. Commun., 147, 666-674.
[Redini 1988] Redini, F.; Tixier, J.M.; Petitou, M.; Choay, J.; Robert, L.; Hornebeck, W. Inhibition of leucocyte elastase by heparin and its derivatives (1988), Biochem. J., 252, 515-519.
[Sissi 2006] Sissi, C.; Lucatello, L.; Naggi, A.; Torri, G.; Palumbo, M. Interactions of low-molecular-weight semi-synthetic sulfated heparins with human leukocyte elastase and human Cathepsin G (2006), Biochem. Pharmacol., 71, 287-293.
[Sommerhoff 1991] Sommerhoff, C.P.; Krell, R.D.; Williams, J.L.; Gomes, B.C.; Strimpler, A.M.; Nadel, J.A. Inhibition of human neutrophil elastase by ICI 200,355 (1991), Eur. J. Pharmacol., 193, 153-158.
[Jones 2002] Jones, A.; Elphick, H.; Pettitt, E.; Everard, M.L.; Evans, G.S. Colistin stimulates the activity of neutrophil elastase and Pseudomonas aeruginosa elastase (2002), Eur. Respir. J., 19, 1136-1141.
[Poncz 1988] Poncz, L.; Jentoft, N.; Ho, M.C.; Dearborn, D.G. Kinetics of proteolysis of hog gastric mucin by human neutrophil elastase and by Pseudomonas aeruginosa elastase (1988), Infect. Immun., 56, 703-704.
[Potempa 1988] Potempa, J.; Dubin, A.; Watorek, W.; Travis, J. An elastase inhibitor from equine leukocyte cytosol belongs to the serpin superfamily. Further characterization and amino acid sequence of the reactive center (1988), J. Biol. Chem., 263, 7364-7369.
[Doring 1995] Doring, G.; Frank, F.; Boudier, C.; Herbert, S.; Fleischer, B.; Bellon, G. Cleavage of lymphocyte surface antigens CD2, CD4, and CD8 by polymorphonuclear leukocyte elastase and cathepsin G in patients with cystic fibrosis (1995), J. Immunol., 154, 4842-4850.
[Uejima 1993] Uejima, Y.; Kokubo, M.; Oshida, J.; Kawabata, H.; Kato, Y.; Fujii, K. 5-Methyl-4H-3,1-benzoxazin-4-one derivatives: specific inhibitors of human leukocyte elastase (1993), J. Pharmacol. Exp. Ther., 265, 516-523.
[Rees 1997] Rees, D.D.; Brain, J.D.; Wohl, M.E.; Humes, J.L.; Mumford, R.A. Inhibition of neutrophil elastase in CF sputum by L-658,758 (1997), J. Pharmacol. Exp. Ther., 283, 1201-1206.
[Maffia 2007] Maffia, P.C.; Zittermann, S.E.; Scimone, M.L.; Tateosian, N.; Amiano, N.; Guerrieri, D.; Lutzky, V.; Rosso, D.; Romeo, H.E.; Garcia, V.E.; Issekutz, A.C.; Chuluyan, H.E. Neutrophil elastase converts human immature dendritic cells into transforming growth factor-beta1-secreting cells and reduces allostimulatory ability (2007), Am. J. Pathol., 171, 928-937.
[Roghanian 2006] Roghanian, A.; Drost, E.M.; MacNee, W.; Howie, S.E.; Sallenave, J.M. Inflammatory lung secretions inhibit dendritic cell maturation and function via neutrophil elastase (2006), Am. J. Respir. Crit. Care Med., 174, 1189-1198.
[Rescher 2006] Rescher, U.; Goebeler, V.; Wilbers, A.; Gerke, V. Proteolytic cleavage of annexin 1 by human leukocyte elastase (2006), Biochim. Biophys. Acta, 1763, 1320-1324.
[Lombard 2006] Lombard, C.; Arzel, L.; Bouchu, D.; Wallach, J.; Saulnier, J. Human leukocyte elastase hydrolysis of peptides derived from human elastin exon 24 (2006), Biochimie, 88, 1915-1921.
[Thusberg 2006] Thusberg, J.; Vihinen, M. Bioinformatic analysis of protein structure-function relationships: case study of leukocyte elastase (ELA2) missense mutations (2006), Hum. Mutat., 27, 1230-1243.
[Sonawane 2006] Sonawane, A.; Jyot, J.; During, R.; Ramphal, R. Neutrophil elastase an innate immunity effector molecule represses flagellin transcription in Pseudomonas aeruginosa (2006), Infect. Immun., 74, 6682 - 6689.
[Dell'Aica 2006] Dell'Aica, I.; Sartor, L.; Galletti, P.; Giacomini, D.; Quintavalla, A.; Calabrese, F.; Giacometti, C.; Brunetta, E.; Piazza, F.; Agostini, C.; Garbisa, S. Inhibition of leukocyte elastase, polymorphonuclear chemoinvasion, and inflammation-triggered pulmonary fibrosis by a 4-alkyliden-beta-lactam with a galloyl moiety (2006), J. Pharmacol. Exp. Ther., 316, 539-546.
[Woods 2005] Woods, D.E.; Cantin, A.; Cooley, J.; Kenney, D.M.; Remold-O'Donnell, E. Aerosol treatment with MNEI suppresses bacterial proliferation in a model of chronic Pseudomonas aeruginosa lung infection (2005), Pediatr. Pulmonol., 39, 141-149.
[Chan 2009] Chan, S.C.; Leung, V.O.; Ip, M.S.; Shum, D.K. Shed syndecan-1 restricts neutrophil elastase from alpha1-antitrypsin in neutrophilic airway inflammation (2009), Am. J. Respir. Cell Mol. Biol., 41, 620-628.
[Kaellquist 2008] Kaellquist, L.; Hansson, M.; Persson, A.M.; Janssen, H.; Calafat, J.; Tapper, H.; Olsson, I. The tetraspanin CD63 is involved in granule targeting of neutrophil elastase (2008), Blood, 112, 3444-3454.
[Alla 2008] Alla, V.; Kashyap, A.; Gregor, S.; Theobald, M.; Heid, H.; Galle, P.R.; Strand, D.; Strand, S. Human leukocyte elastase counteracts matrix metalloproteinase-7 induced apoptosis resistance of tumor cells (2008), Cancer Lett., 268, 331-339.
[Mehner 2008] Mehner, C.; Mueller, D.; Kehraus, S.; Hautmann, S.; Guetschow, M.; Koenig, G.M. New peptolides from the cyanobacterium Nostoc insulare as selective and potent inhibitors of human leukocyte elastase (2008), ChemBioChem, 9, 2692-2703.
[Kelly 2008] Kelly, E.; Greene, C.M.; McElvaney, N.G. Targeting neutrophil elastase in cystic fibrosis (2008), Expert Opin. Ther. Targets, 12, 145-157.
[Lepretre 2009a] Lepretre, C.; Scovassi, A.I.; Shah, G.M.; Torriglia, A. Regulation of poly(ADP-ribose) polymerase-1 functions by leukocyte elastase inhibitor/LEI-derived DNase II during caspase-independent apoptosis (2009), Int. J. Biochem. Cell Biol., 41, 1046-1054.
[Roghanian 2008] Roghanian, A.; Sallenave, J.M. Neutrophil elastase (NE) and NE inhibitors: canonical and noncanonical functions in lung chronic inflammatory diseases (cystic fibrosis and chronic obstructive pulmonary disease) (2008), J. Aerosol Med. Pulm. Drug Deliv., 21, 125-144.
[Guyot 2008] Guyot, N.; Butler, M.W.; McNally, P.; Weldon, S.; Greene, C.M.; Levine, R.L.; ONeill, S.J.; Taggart, C.C.; McElvaney, N.G. Elafin, an elastase-specific inhibitor, is cleaved by its cognate enzyme neutrophil elastase in sputum from individuals with cystic fibrosis (2008), J. Biol. Chem., 283, 32377-32385.
[Huang 2008] Huang, W.; Yamamoto, Y.; Li, Y.; Dou, D.; Alliston, K.R.; Hanzlik, R.P.; Williams, T.D.; Groutas, W.C. X-ray snapshot of the mechanism of inactivation of human neutrophil elastase by 1,2,5-thiadiazolidin-3-one 1,1-dioxide derivatives (2008), J. Med. Chem., 51, 2003-2008.
[Averhoff 2008] Averhoff, P.; Kolbe, M.; Zychlinsky, A.; Weinrauch, Y. Single residue determines the specificity of neutrophil elastase for Shigella virulence factors (2008), J. Mol. Biol., 377, 1053-1066.
[Ujiie 2008] Ujiie, Y.; Shimada, A.; Komatsu, K.; Gomi, K.; Oida, S.; Arai, T.; Fukae, M. Degradation of noncollagenous components by neutrophil elastase reduces the mechanical strength of rat periodontal ligament (2008), J. Periodont. Res., 43, 22-31.
[Goulet 2008] Goulet, B.; Markovic, Y.; Leduy, L.; Nepveu, A. Proteolytic processing of cut homeobox 1 by neutrophil elastase in the MV4;11 myeloid leukemia cell line (2008), Mol. Cancer Res., 6, 644-653.
[Matsuoka 2008] Matsuoka, T.; Jin, E.; Tachihara, A.; Ghazizadeh, M.; Nakajima, A.; Yoshino, S.; Katayama, Y.; Kawanami, O. Induction of pulmonary thromboembolism by neutrophil elastase in collagen-induced arthritis mice and effect of recombinant human soluble thrombomodulin (2008), Pathobiology, 75, 295-305.
[Ekenaes 2008] Ekenaes, C.; Zebrowska, A.; Schuler, B.; Vrede, T.; Andreasen, K.; Backlund, A.; Merfort, I.; Bohlin, L. Screening for anti-inflammatory activity of 12 Arnica (Asteraceae) species assessed by inhibition of NF-kappaB and release of human neutrophil elastase (2008), Planta Med., 74, 1789-1794.
[Sullivan 2008] Sullivan, A.L.; Dafforn, T.; Hiemstra, P.S.; Stockley, R.A. Neutrophil elastase reduces secretion of secretory leukoproteinase inhibitor (SLPI) by lung epithelial cells: role of charge of the proteinase-inhibitor complex (2008), Respir. Res., 9, 60.
[Hashimoto 2008] Hashimoto, S.; Okayama, Y.; Shime, N.; Kimura, A.; Funakoshi, Y.; Kawabata, K.; Ishizaka, A.; Amaya, F. Neutrophil elastase activity in acute lung injury and respiratory distress syndrome (2008), Respirology, 13, 581-584.
[Arakawa 2008] Arakawa, N.S.; Schorr, K.; Ambrosio, S.R.; Merfort, I.; Da Costa, F.B. Further sesquiterpene lactones from Viguiera robusta and the potential anti-inflammatory activity of a heliangolide: inhibition of human neutrophil elastase release (2008), Z. Naturforsch. C, 63, 533-538.
[Aimetti 2009] Aimetti, A.A.; Tibbitt, M.W.; Anseth, K.S. Human neutrophil elastase responsive delivery from poly(ethylene glycol) hydrogels (2009), Biomacromolecules, 10, 1484-1489.
[Shreder 2009] Shreder, K.R.; Cajica, J.; Du, L.; Fraser, A.; Hu, Y.; Kohno, Y.; Lin, E.C.; Liu, S.J.; Okerberg, E.; Pham, L.; Wu, J.; Kozarich, J.W. Synthesis and optimization of 2-pyridin-3-yl-benzo[d][1,3]oxazin-4-one based inhibitors of human neutrophil elastase (2009), Bioorg. Med. Chem. Lett., 19, 4743-4746.
[Xu 2010] Xu, G.H.; Kim, Y.H.; Chi, S.W.; Choo, S.J.; Ryoo, I.J.; Ahn, J.S.; Yoo, I.D. Evaluation of human neutrophil elastase inhibitory effect of iridoid glycosides from Hedyotis diffusa (2010), Bioorg. Med. Chem. Lett., 20, 513-515.
[Inoue 2009] Inoue, Y.; Omodani, T.; Shiratake, R.; Okazaki, H.; Kuromiya, A.; Kubo, T.; Sato, F. Development of a highly water-soluble peptide-based human neutrophil elastase inhibitor; AE-3763 for treatment of acute organ injury (2009), Bioorg. Med. Chem., 17, 7477-7486.
[Gruber 2010] Gruber, R.; Nadir, J.; Haas, R. Neutrophil elastase activity and concentrations of interleukin1-beta in crevicular fluid after immediate replacement and immediate loading of implants (2010), Br. J. Oral Maxillofac. Surg., 48, 228-231.
[Hsieh 2010] Hsieh, P.W.; Yu, H.P.; Chang, Y.J.; Hwang, T.L. Synthesis and evaluation of benzoxazinone derivatives on activity of human neutrophil elastase and on hemorrhagic shock-induced lung injury in rats (2010), Eur. J. Med. Chem., 45, 3111-3115.
[Hajjar 2010] Hajjar, E.; Broemstrup, T.; Kantari, C.; Witko-Sarsat, V.; Reuter, N. Structures of human proteinase 3 and neutrophil elastase - so similar yet so different (2010), FEBS J., 277, 2238-2254.
[Duvoix 2010] Duvoix, A.; Mackay, R.M.; Henderson, N.; McGreal, E.; Postle, A.; Reid, K.; Clark, H. Physiological concentration of calcium inhibits elastase-induced cleavage of a functional recombinant fragment of surfactant protein D (2010), Immunobiology, 216, 72-79.
[Ho 2009] Ho, S.C.; Lee, K.Y.; Chan, Y.F.; Kuo, L.W.; Ito, K.; Adcock, I.M.; Chen, B.C.; Sheu, J.R.; Lin, C.H.; Kuo, H.P. Neutrophil elastase represses IL-8/CXCL8 synthesis in human airway smooth muscle cells through induction of NF-kappa B repressing factor (2009), J. Immunol., 183, 411-420.
[Weldon 2009] Weldon, S.; McNally, P.; McElvaney, N.G.; Elborn, J.S.; McAuley, D.F.; Wartelle, J.; Belaaouaj, A.; Levine, R.L.; Taggart, C.C. Decreased levels of secretory leucoprotease inhibitor in the Pseudomonas-infected cystic fibrosis lung are due to neutrophil elastase degradation (2009), J. Immunol., 183, 8148-8156.
[Piper 2010] Piper, M.G.; Massullo, P.R.; Loveland, M.; Druhan, L.J.; Kindwall-Keller, T.L.; Ai, J.; Copelan, A.; Avalos, B.R. Neutrophil elastase downmodulates native G-CSFR expression and granulocyte-macrophage colony formation (2010), J. Inflamm., 7, 5.
[Mulchande 2010] Mulchande, J.; Oliveira, R.; Carrasco, M.; Gouveia, L.; Guedes, R.C.; Iley, J.; Moreira, R. 4-Oxo-beta-lactams (azetidine-2,4-diones) are potent and selective inhibitors of human leukocyte elastase (2010), J. Med. Chem., 53, 241-253.
[Kim 2009] Kim, Y.H.; Ryoo, I.J.; Choo, S.J.; Xu, G.H.; Lee, S.; Seok, S.J.; Bae, K.; Yoo, I.D. Clitocybin D, a novel human neutrophil elastase inhibitor from the culture broth of Clitocybe aurantiaca (2009), J. Microbiol. Biotechnol., 19, 1139-1141.
[Braun 2010] Braun, B.C.; Meyer, H.A.; Reetz, A.; Fuhrmann, U.; Koehrle, J. Effect of mutations of the human serpin protein corticosteroid-binding globulin on cortisol-binding, thermal and protease sensitivity (2010), J. Steroid Biochem. Mol. Biol., 120, 30-37.
[Salipante 2009] Salipante, S.J.; Rojas, M.E.; Korkmaz, B.; Duan, Z.; Wechsler, J.; Benson, K.F.; Person, R.E.; Grimes, H.L.; Horwitz, M.S. Contributions to neutropenia from PFAAP5 (N4BP2L2), a novel protein mediating transcriptional repressor cooperation between Gfi1 and neutrophil elastase (2009), Mol. Cell. Biol., 29, 4394-4405.
[Jackson 2010] Jackson, P.L.; Xu, X.; Wilson, L.; Weathington, N.M.; Clancy, J.P.; Blalock, J.E.; Gaggar, A. Human neutrophil elastase-mediated cleavage sites of MMP-9 and TIMP-1: implications to cystic fibrosis proteolytic dysfunction (2010), Mol. Med., 16, 159-166.
[Sienczyk 2011] Sienczyk, M.; Winiarski, L.; Kasperkiewicz, P.; Psurski, M.; Wietrzyk, J.; Oleksyszyn, J. Simple phosphonic inhibitors of human neutrophil elastase (2011), Bioorg. Med. Chem. Lett., 21, 1310-1314.
[Dou 2010] Dou, D.; He, G.; Kuang, R.; Fu, Q.; Venkataraman, R.; Groutas, W.C. Effects of structure on inhibitory activity in a series of mechanism-based inhibitors of human neutrophil elastase (2010), Bioorg. Med. Chem., 18, 6646-6650.
[Crocetti 2011] Crocetti, L.; Giovannoni, M.P.; Schepetkin, I.A.; Quinn, M.T.; Khlebnikov, A.I.; Cilibrizzi, A.; Piaz, V.D.; Graziano, A.; Vergelli, C. Design, synthesis and evaluation of N-benzoylindazole derivatives and analogues as inhibitors of human neutrophil elastase (2011), Bioorg. Med. Chem., 19, 4460-4472.
[Ramachandran 2011] Ramachandran, R.; Mihara, K.; Chung, H.; Renaux, B.; Lau, C.S.; Muruve, D.A.; DeFea, K.A.; Bouvier, M.; Hollenberg, M.D. Neutrophil elastase acts as a biased agonist for proteinase-activated receptor-2 (PAR2) (2011), J. Biol. Chem., 286, 24638-24648.
[Papayannopoulos 2010] Papayannopoulos, V.; Metzler, K.D.; Hakkim, A.; Zychlinsky, A. Neutrophil elastase and myeloperoxidase regulate the formation of neutrophil extracellular traps (2010), J. Cell Biol., 191, 677-691.
[Estacio 2011] Estacio, S.G.; Moreira, R.; Guedes, R.C. Characterizing the dynamics and ligand-specific interactions in the human leukocyte elastase through molecular dynamics simulations (2011), J. Chem. Inf. Model., 51, 1690-1702.
[Dokai 2011] Dokai, M.; Madoiwa, S.; Yasumoto, A.; Kashiwakura, Y.; Ishiwata, A.; Sakata, A.; Makino, N.; Ohmori, T.; Mimuro, J.; Sakata, Y. Local regulation of neutrophil elastase activity by endogenous alpha1-antitrypsin in lipopolysaccharide-primed hematological cells (2011), Thromb. Res., 128, 283-292.
[Feng 2013] Feng, L.; Liu, X.; Zhu, W.; Guo, F.; Wu, Y.; Wang, R.; Chen, K.; Huang, C.; Li, Y. Inhibition of human neutrophil elastase by pentacyclic triterpenes (2013), PLoS ONE, 8, e82794.
[Novovic 2013] Novovic, S.; Andersen, A.M.; Nord, M.; Astrand, M.; Ottosson, T.; Jorgensen, L.N.; Hansen, M.B. Activity of neutrophil elastase reflects the progression of acute pancreatitis (2013), Scand. J. Clin. Lab. Invest., 73, 485-493.
[Hochscherf 2018] Hochscherf, J.; Pietsch, M.; Tieu, W.; Kuan, K.; Abell, A.D.; Guetschow, M.; Niefind, K. Crystal structure of highly glycosylated human leukocyte elastase in complex with an S2 site binding inhibitor (2018), Acta Crystallogr. Sect. F, 74, 480-489 .
[Liu 2019] Liu, S.Y.; Xiong, H.; Li, R.R.; Yang, W.C.; Yang, G.F. Activity-based near-infrared fluorogenic probe for enabling in vitro and in vivo profiling of neutrophil elastase (2019), Anal. Chem., 91, 3877-3884 .
[Fu 2018] Fu, Z.; Thorpe, M.; Akula, S.; Chahal, G.; Hellman, L.T. Extended cleavage specificity of human neutrophil elastase, human proteinase 3, and their distant ortholog clawed frog PR3 - three elastases with similar primary but different extended specificities and stability (2018), Front. Immunol., 9, 2387 .